Text mining of the figure suggests these Homo sapiens genes: BMP7, SMAD5, SMAD1, WNT10A, SMAD3, MT-CO2
Text mining of the figure suggests these Mus musculus genes: fa, Bmp7, Smad5, Smad1, Wnt10a, Smad3, mt-Co2

Caption: Schematic models of BMP7 and TGFβ signaling pathways in thermogenesis. BMP7 binds TGFβR, which activates SMAD1/5/8, leading to expression of adipogenic and thermogenic genes as well as suppression of Pref1 and Wnt10a in precursor cells to promote brown and beige adipogenesis. In mature adipocytes, BMP7 signaling increases FA uptake and mitochondrial activity, resulting in enhanced thermogenesis. TGFβ activates SMAD2/3 that suppresses PGC1α expression and COX2/PGE2 pathway to reduce thermogenesis. See text for details. BMP7, bone morphogenetic protein 7; COX2, cyclooxygenase 2; FA, fatty acid; PGC1α, peroxisome proliferator activated receptor γ; PGE2, prostaglandin E2; PREF1, preadipocyte factor 1; SMAD, mothers against decapentaplegic homolog; TβR1, TGFβ receptor 1; TGFβ, Transforming growth factor beta; TGFβR, TGFβ receptor; WNT10a, Wnt family member 10A.
Paper: Corrigendum: Signaling Pathways Regulating Thermogenesis. Chihiro Tabuchi, et al. Front Endocrinol (Lausanne). 2021;12:698619. PMC8259581, F2
Pathway figure: Corrigendum: Signaling Pathways Regulating Thermogenesis
